An enzyme

Reaction:
- 6-hydroxynicotinate + NADH + H+ + O2 = 2,5-dihydroxypyridine + NAD+ + H2O + CO2

Reactions in KEGG:
- 6-Hydroxynicotinate + NADH + Oxygen + H+ <=> 2,5-Dihydroxypyridine + NAD+ + CO2 + H2O (R08764)

Substrates:
- 6-hydroxynicotinate; NADH; H+; O2

Products:
- 2,5-dihydroxypyridine; NAD+; H2O; CO2

Pathways:
- Nicotinate and nicotinamide metabolism (map00760)
- Metabolic pathways (map01100)
- Microbial metabolism in diverse environments (map01120)

This enzyme is 6-hydroxynicotinate 3-monooxygenase.
EC 1.14.13.114
Class: Oxidoreductases > Acting on paired donors, with incorporation or reduction of molecular oxygen > With NADH or NADPH as one donor, and incorporation of one atom of oxygen into the other donor
Systematic name: 6-hydroxynicotinate,NADH:oxygen oxidoreductase (3-hydroxylating, decarboxylating)
Also called: NicC; 6HNA monooxygenase; HNA-3-monooxygenase

Comment:
- A flavoprotein (FAD) [1]. The reaction is involved in the aerobic catabolism of nicotinic acid.

Orthologs:
- 6-hydroxynicotinate 3-monooxygenase (nicC, K14974)

History:
- EC 1.14.13.114 created 2010

References:
- Nakano H et al. Purification, characterization and gene cloning of 6-hydroxynicotinate 3-monooxygenase from Pseudomonas fluorescens TN5. Eur J Biochem 260:120-6 (1999) PMID:10091591
- Jimenez JI et al. Deciphering the genetic determinants for aerobic nicotinic acid degradation: the nic cluster from Pseudomonas putida KT2440. Proc Natl Acad Sci U S A 105:11329-34 (2008) PMID:18678916
